a tetracycline (cpd38564) in ModelSEED biochemistry

formula C21H16N2O7R5, charge -1; SMILES *c1cc(*)c2c(c1O)C(=O)C1C(=O)[C@]3(O)C(=O)[C-](C(N)=O)C(=O)[C@@H](N(C)C)[C@@H]3[C@@H](*)[C@@H]1C2(*)*

ChEBI 144644

Consumed in:
- NADPH + O2 + H+ + a tetracycline <=> H2O + NADP + an 11a-hydroxytetracycline (rxn55056)
- NADPH + O2 + 3 H+ + a tetracycline <=> H2O + NADP + CO + a (1S,10aS)-3-(CONH2)-1-(Me2N)-3,3a,4,6-(HO)4-2,5-dioxo-1H,10aH,11H,11aH-cyclopenta[b]anthracene (rxn55081)